UBE2S: innate immunity interactions
Curated in InnateDB. Organism: Homo sapiens.

APP interacts with UBE2S (physical association). protein array, PMID 21832049